Organism: Mycobacterium tuberculosis (strain ATCC 25618 / H37Rv)

Sub-pathway: XMP from IMP
Step 1 of 1: Inosine-5'-monophosphate dehydrogenase, gene guaB (Rv3411c), UniProt P9WKI7, EC 1.1.1.205
  IMP + NAD(+) + H2O = XMP + NADH + H(+) [RHEA:11708] PMID:20491506, PMID:21081761
  Cofactors: K(+)
  Regulation: Mycophenolic acid (MPA) is a non-competitive inhibitor that prevents formation of the closed enzyme conformation by binding to the same site as the amobile flap. In contrast, mizoribine monophosphate (MZP) is a competitive inhibitor that induces the closed conformation. MPA is a potent inhibitor of mammalian IMPDHs but a poor inhibitor of the bacterial enzymes. MZP is a more potent inhibitor of bacterial IMPDH (By similarity). Inhibited by the products XMP and NADH. Significantly inhibited in vitro by a panel of diphenyl urea-based derivatives and a series of novel classes of inhibitors, which are also potent anti-mycobacterial agents against M.tuberculosis and M.smegmatis (PubMed:21081761, PubMed:22479467). Is also inhibited by a mycophenolic adenine dinucleotide (MAD) derivative in which a 1,2,3-triazole linker was incorporated as isosteric replacement of the pyrophosphate linker, thereby mimicking NAD (PubMed:20491506). Other inhibitors with modular structures consisting of two aromatic moieties connected by different linkers (such as urea and amide) have been identified and shown to exhibit antitubercular activity (PubMed:26440283).
  Function: Catalyzes the conversion of inosine 5'-phosphate (IMP) to xanthosine 5'-phosphate (XMP), the first committed and rate-limiting step in the de novo synthesis of guanine nucleotides, and therefore plays an important role in the regulation of cell growth (PubMed:20491506, PubMed:21081761). Does not catalyze the reverse reaction, i.e. the conversion of XMP to IMP (PubMed:21081761). Appears to be essential for the optimal growth of M.tuberculosis (PubMed:12657046).
  Evidence for the pathway: by sequence model

Pathway: XMP biosynthesis via de novo pathway (purine metabolism) in Mycobacterium tuberculosis (strain ATCC 25618 / H37Rv).
